tRNA-precursors (cpd28576) in ModelSEED biochemistry

formula C10H14O16P3R4, charge -3; SMILES *OP(=O)([O-])OC[C@H]1O[C@@H](*)[C@H](O)[C@@H]1OP(=O)([O-])OC[C@H]1O[C@@H](*)[C@H](O)[C@@H]1OP(=O)([O-])O*

MetaCyc tRNA-precursors

Consumed in:
- tRNA-precursors <=> Nucleoside-Monophosphates + tRNA-Holder (rxn17799, EC 3.1.13.5)
- H2O + tRNA-precursors <=> SS-Oligoribonucleotides + mature-tRNA (rxn17827, EC 3.1.26.11)
- tRNA-precursors <=> Ribonucleotides + tRNA-Holder (rxn17837, EC 3.1.26.7)
- H2O + tRNA-precursors <=> 3-phosphooligonucleotides + 5-hydroxyoligonucleotides (rxn17845, EC 3.1.27.7)
- ATP + 2 CTP + tRNA-precursors <=> 3 PPi + tRNAs-with-CCA (rxn27388, EC 2.7.7.72)
- H2O + tRNA-precursors <=> All-tRNAs + Ribonucleotides (rxn42068, EC 3.1.26.7)
- H2O + tRNA-precursors <=> H+ + 3-Prime-Phosphate-Terminated-RNAs + 5Prime-OH-Terminated-RNAs (rxn43270, EC 3.1.27.7)
- H2O + tRNA-precursors <=> All-tRNAs + Nucleoside-Monophosphates (rxn46262)